Organism: Homo sapiens
Source: UniProt tissue, tissue

Members (7):
- ANGPTL3, ECHDC3, NOX4, PCK1, RAB11FIP5, RARRES2, RTN4

Category: Adipocytes